Curated chemical-gene interactions, Comparative Toxicogenomics Database
Organism: Homo sapiens

Interactions in context:
- CYP1A2 protein results in increased chemical synthesis of the compound (PMID 11854147)
- Chlorpyrifos inhibits the reaction [CYP2B6 protein results in increased chemical synthesis of the compound] (PMID 11854147)
- CYP2B6 protein results in increased chemical synthesis of the compound (PMID 11854147)
- CYP2D6 protein results in increased chemical synthesis of the compound (PMID 11854147)
- CYP2E1 protein results in increased chemical synthesis of the compound (PMID 11854147)

Compound: N,N-diethyl-3-hydroxymethylbenzamide (MeSH C454677)
